Pathway: CMP-3-deoxy-D-manno-octulosonate biosynthesis
Organism: Helicobacter acinonychis (strain Sheeba)

Class: Nucleotide-sugar biosynthesis

Sub-pathway: CMP-3-deoxy-D-manno-octulosonate from 3-deoxy-D-manno-octulosonate and CTP
Step 1 of 1: 3-deoxy-manno-octulosonate cytidylyltransferase, gene kdsB (Hac_0307), UniProt Q17YX7, EC 2.7.7.38
  3-deoxy-alpha-D-manno-oct-2-ulosonate + CTP = CMP-3-deoxy-beta-D-manno-octulosonate + diphosphate [RHEA:23448]
  Location: Cytoplasm
  Function: Activates KDO (a required 8-carbon sugar) for incorporation into bacterial lipopolysaccharide in Gram-negative bacteria.
  Evidence for the pathway: by sequence model
